# MAGI-PTEN signaling pathway
KEGG network element N00342, Homo sapiens
Type: Reference

Definition:
MAGI -> PTEN -| PIP3 -> AKT

Steps:
1. MAGI (MAGI1, MAGI2) activates PTEN.
2. PTEN inhibits PIP3 (Phosphatidylinositol-3, 4, 5-trisphosphate).
3. PIP3 activates AKT (AKT1, AKT2, AKT3).

Metabolites:
  Phosphatidylinositol-3,4,5-trisphosphate (C05981)

Genes:
  MAGI1; membrane associated guanylate kinase, WW and PDZ domain containing 1 (GeneID 9223)
  MAGI2; membrane associated guanylate kinase, WW and PDZ domain containing 2 (GeneID 9863)
  PTEN; phosphatase and tensin homolog (GeneID 5728)
  AKT1; AKT serine/threonine kinase 1 (GeneID 207)
  AKT2; AKT serine/threonine kinase 2 (GeneID 208)
  AKT3; AKT serine/threonine kinase 3 (GeneID 10000)

Network maps:
  Human papillomavirus (HPV) (nt06166)

Pathways:
  PI3K-Akt signaling pathway (hsa04151)

References:
  Shin K et al. Tight junctions and cell polarity. Annu Rev Cell Dev Biol 22:207-35 (2006) doi:10.1146/annurev.cellbio.22.010305.104219
  Wu X et al. Evidence for regulation of the PTEN tumor suppressor by a membrane-localized multi-PDZ domain containing scaffold protein MAGI-2. Proc Natl Acad Sci U S A 97:4233-8 (2000) doi:10.1073/pnas.97.8.4233
  Subauste MC et al. Vinculin controls PTEN protein level by maintaining the interaction of the adherens junction protein beta-catenin with the scaffolding protein MAGI-2. J Biol Chem 280:5676-81 (2005) doi:10.1074/jbc.M405561200
  Tolkacheva T et al. Regulation of PTEN binding to MAGI-2 by two putative phosphorylation sites at threonine 382 and 383. Cancer Res 61:4985-9 (2001)
